broussochalcone A
Rattus norvegicus, Comparative Toxicogenomics Database, MeSH C106525

Interactions in context:
- broussochalcone A inhibits the reaction [Lipopolysaccharides results in increased activity of NFKB1 protein] (PMID 11286985)
- broussochalcone A inhibits the reaction [Lipopolysaccharides results in increased degradation of NFKBIA protein] (PMID 11286985)
- broussochalcone A inhibits the reaction [Lipopolysaccharides results in increased expression of NOS2 protein] (PMID 11286985)
